CMA1: innate immunity interactions
Curated in InnateDB. Organism: Homo sapiens.

- CMA1 cleaves EDN1 (protein cleavage; CMA1 as enzyme, EDN1 as enzyme). protease assay, PMID 9257865
- CMA1 cleaves IL33 (protein cleavage; CMA1 as enzyme, IL33 as enzyme target). protease assay, PMID 25313073
- CMA1 cleaves MMP1 (protein cleavage; CMA1 as enzyme, MMP1 as enzyme). protease assay, PMID 8027075
- CMA1 cleaves PFN1 (protein cleavage; CMA1 as enzyme, PFN1 as enzyme). protease assay, PMID 11751973
- CMA1 cleaves SERPINA3 (protein cleavage; CMA1 as enzyme, SERPINA3 as enzyme). protease assay, PMID 8226889
- CMA1 hydrolyzes AGT (protein cleavage; CMA1 as enzyme, AGT as enzyme). protease assay, PMID 10899625
- CMA1 hydrolyzes EDN1 (protein cleavage; CMA1 as enzyme, EDN1 as enzyme). protease assay, PMID 9257865
- CMA1 hydrolyzes EDN2 (protein cleavage; CMA1 as enzyme, EDN2 as enzyme). protease assay, PMID 9257865
- CMA1 hydrolyzes EDN3 (protein cleavage; CMA1 as enzyme, EDN3 as enzyme). protease assay, PMID 9257865
- CMA1 hydrolyzes KITLG (protein cleavage; CMA1 as enzyme, KITLG as enzyme). protease assay, PMID 9256427